Organism: Hahella chejuensis (strain KCTC 2396)

Sub-pathway: D-glyceraldehyde 3-phosphate and acetaldehyde from 2-deoxy-alpha-D-ribose 1-phosphate
Step 1 of 2: Phosphopentomutase, gene deoB (HCH_03075), UniProt Q2SHN3, EC 5.4.2.7
  2-deoxy-alpha-D-ribose 1-phosphate = 2-deoxy-D-ribose 5-phosphate [RHEA:27658]
  alpha-D-ribose 1-phosphate = D-ribose 5-phosphate [RHEA:18793]
  Cofactors: Mn(2+)
  Location: Cytoplasm
  Evidence for the pathway: by sequence model

Pathway: 2-deoxy-D-ribose 1-phosphate degradation (carbohydrate degradation) in Hahella chejuensis (strain KCTC 2396).
